N-(N-(3,5-difluorophenacetyl)alanyl)phenylglycine tert-butyl ester
Rattus norvegicus, Comparative Toxicogenomics Database, MeSH C419410

N-(N-(3,5-difluorophenacetyl)alanyl)phenylglycine tert-butyl ester results in decreased expression of protein:
- Hes1, Notch1, Notch2, Notch3, Notch4 (PMID 36988346)
- Bcl2 (PMID 21209419)

N-(N-(3,5-difluorophenacetyl)alanyl)phenylglycine tert-butyl ester results in increased expression of protein:
- Bax (PMID 21209419)
- Ppara (PMID 36988346)

Interactions in context:
- N-(N-(3,5-difluorophenacetyl)alanyl)phenylglycine tert-butyl ester inhibits the reaction [[Polyribonucleotides results in decreased expression of MIR141 mRNA] inhibits the reaction [Palmitic Acid results in increased expression of BAX protein]] (PMID 34897970)
- N-(N-(3,5-difluorophenacetyl)alanyl)phenylglycine tert-butyl ester inhibits the reaction [[Polyribonucleotides results in decreased expression of MIR141 mRNA] inhibits the reaction [Palmitic Acid results in decreased expression of BCL2 protein]] (PMID 34897970)
- N-(N-(3,5-difluorophenacetyl)alanyl)phenylglycine tert-butyl ester inhibits the reaction [[Cadmium Chloride results in increased abundance of Cadmium] which results in increased cleavage of CASP3 protein] (PMID 30794693)
- N-(N-(3,5-difluorophenacetyl)alanyl)phenylglycine tert-butyl ester inhibits the reaction [[Polyribonucleotides results in decreased expression of MIR141 mRNA] inhibits the reaction [Palmitic Acid results in increased expression of CASP3 protein modified form]] (PMID 34897970)
- N-(N-(3,5-difluorophenacetyl)alanyl)phenylglycine tert-butyl ester results in increased expression of and results in increased activity of CASP3 protein (PMID 21209419)
- N-(N-(3,5-difluorophenacetyl)alanyl)phenylglycine tert-butyl ester inhibits the reaction [[Polyribonucleotides results in decreased expression of MIR141 mRNA] inhibits the reaction [Palmitic Acid results in increased expression of CASP9 protein modified form]] (PMID 34897970)
- N-(N-(3,5-difluorophenacetyl)alanyl)phenylglycine tert-butyl ester inhibits the reaction [Cadmium Chloride results in increased cleavage of CDH2 protein] (PMID 23876460)
- N-(N-(3,5-difluorophenacetyl)alanyl)phenylglycine tert-butyl ester inhibits the reaction [[Cadmium Chloride results in increased abundance of Cadmium] which results in increased phosphorylation of CREB1 protein] (PMID 30794693)
- N-(N-(3,5-difluorophenacetyl)alanyl)phenylglycine tert-butyl ester inhibits the reaction [Tobacco Smoke Pollution results in increased phosphorylation of CREB1 protein] (PMID 30794693)
- N-(N-(3,5-difluorophenacetyl)alanyl)phenylglycine tert-butyl ester inhibits the reaction [Oxygen deficiency results in increased expression of CSF1 mRNA] (PMID 24223152)
- N-(N-(3,5-difluorophenacetyl)alanyl)phenylglycine tert-butyl ester inhibits the reaction [Diethylhexyl Phthalate results in increased expression of CXCL8 protein] (PMID 36988346)
- N-(N-(3,5-difluorophenacetyl)alanyl)phenylglycine tert-butyl ester affects the reaction [[[Dietary Fats co-treated with Cholecalciferol] affects the susceptibility to Particulate Matter] which affects the expression of HES1 protein] (PMID 39671242)
- N-(N-(3,5-difluorophenacetyl)alanyl)phenylglycine tert-butyl ester inhibits the reaction [Oxygen deficiency results in increased expression of HES1 mRNA] (PMID 24223152)
- N-(N-(3,5-difluorophenacetyl)alanyl)phenylglycine tert-butyl ester inhibits the reaction [tetrabromobisphenol A results in increased expression of HES1 mRNA] (PMID 32041402)
- N-(N-(3,5-difluorophenacetyl)alanyl)phenylglycine tert-butyl ester inhibits the reaction [tetrabromobisphenol A results in increased expression of HEY2 mRNA] (PMID 32041402)
- N-(N-(3,5-difluorophenacetyl)alanyl)phenylglycine tert-butyl ester inhibits the reaction [Oxygen deficiency results in increased expression of IL10 mRNA] (PMID 24223152)
- N-(N-(3,5-difluorophenacetyl)alanyl)phenylglycine tert-butyl ester inhibits the reaction [Diethylhexyl Phthalate results in increased expression of IL1B protein] (PMID 36988346)
- N-(N-(3,5-difluorophenacetyl)alanyl)phenylglycine tert-butyl ester inhibits the reaction [Oxygen deficiency results in increased expression of IL1B mRNA] (PMID 24223152)
- N-(N-(3,5-difluorophenacetyl)alanyl)phenylglycine tert-butyl ester inhibits the reaction [Oxygen deficiency results in increased expression of IL6 mRNA] (PMID 24223152)
- N-(N-(3,5-difluorophenacetyl)alanyl)phenylglycine tert-butyl ester inhibits the reaction [tetrabromobisphenol A results in increased expression of LGR5 mRNA] (PMID 32041402)
- N-(N-(3,5-difluorophenacetyl)alanyl)phenylglycine tert-butyl ester inhibits the reaction [[Cadmium Chloride results in increased abundance of Cadmium] which results in increased phosphorylation of MAPK14 protein] (PMID 30794693)
- N-(N-(3,5-difluorophenacetyl)alanyl)phenylglycine tert-butyl ester inhibits the reaction [Tobacco Smoke Pollution results in increased phosphorylation of MAPK14 protein] (PMID 30794693)
- N-(N-(3,5-difluorophenacetyl)alanyl)phenylglycine tert-butyl ester inhibits the reaction [Oxygen deficiency results in increased expression of MYD88 mRNA] (PMID 24223152)
- N-(N-(3,5-difluorophenacetyl)alanyl)phenylglycine tert-butyl ester inhibits the reaction [Oxygen deficiency results in increased expression of NOS2 mRNA] (PMID 24223152)
- N-(N-(3,5-difluorophenacetyl)alanyl)phenylglycine tert-butyl ester inhibits the reaction [[Cadmium Chloride results in increased abundance of Cadmium] which results in increased cleavage of NOTCH1 protein] (PMID 30794693)
- N-(N-(3,5-difluorophenacetyl)alanyl)phenylglycine tert-butyl ester inhibits the reaction [mono-(2-ethylhexyl)phthalate results in increased expression of NOTCH1 protein] (PMID 36988346)
- N-(N-(3,5-difluorophenacetyl)alanyl)phenylglycine tert-butyl ester inhibits the reaction [[Tobacco Smoke Pollution results in increased abundance of Particulate Matter] which results in increased cleavage of NOTCH1 protein] (PMID 30794693)
- N-(N-(3,5-difluorophenacetyl)alanyl)phenylglycine tert-butyl ester inhibits the reaction [mono-(2-ethylhexyl)phthalate results in increased expression of NOTCH2 protein] (PMID 36988346)
- N-(N-(3,5-difluorophenacetyl)alanyl)phenylglycine tert-butyl ester inhibits the reaction [[Cadmium Chloride results in increased abundance of Cadmium] which results in increased cleavage of PARP1 protein] (PMID 30794693)
- N-(N-(3,5-difluorophenacetyl)alanyl)phenylglycine tert-butyl ester inhibits the reaction [[Tobacco Smoke Pollution results in increased abundance of Particulate Matter] which results in increased cleavage of PARP1 protein] (PMID 30794693)
- N-(N-(3,5-difluorophenacetyl)alanyl)phenylglycine tert-butyl ester inhibits the reaction [Diethylhexyl Phthalate results in decreased expression of PPARA protein] (PMID 36988346)
- N-(N-(3,5-difluorophenacetyl)alanyl)phenylglycine tert-butyl ester inhibits the reaction [[Cadmium Chloride results in increased abundance of Cadmium] which results in increased expression of PTGS2 protein] (PMID 30794693)
- N-(N-(3,5-difluorophenacetyl)alanyl)phenylglycine tert-butyl ester inhibits the reaction [Oxygen deficiency results in increased expression of RBPJ mRNA] (PMID 24223152)
- N-(N-(3,5-difluorophenacetyl)alanyl)phenylglycine tert-butyl ester inhibits the reaction [Oxygen deficiency results in increased expression of RELA protein] (PMID 24223152)
- N-(N-(3,5-difluorophenacetyl)alanyl)phenylglycine tert-butyl ester inhibits the reaction [Oxygen deficiency results in increased expression of TGFB1 mRNA] (PMID 24223152)
- N-(N-(3,5-difluorophenacetyl)alanyl)phenylglycine tert-butyl ester inhibits the reaction [Oxygen deficiency results in increased expression of TLR4 mRNA] (PMID 24223152)
- N-(N-(3,5-difluorophenacetyl)alanyl)phenylglycine tert-butyl ester inhibits the reaction [Oxygen deficiency results in increased expression of TNF mRNA] (PMID 24223152)
- N-(N-(3,5-difluorophenacetyl)alanyl)phenylglycine tert-butyl ester inhibits the reaction [Oxygen deficiency results in increased expression of TRAF6 mRNA] (PMID 24223152)
- N-(N-(3,5-difluorophenacetyl)alanyl)phenylglycine tert-butyl ester inhibits the reaction [tetrabromobisphenol A results in increased expression of VIL1 mRNA] (PMID 32041402)

Effects on cell and tissue processes:
- N-(N-(3,5-difluorophenacetyl)alanyl)phenylglycine tert-butyl ester inhibits the reaction [tetrabromobisphenol A results in increased cellular metabolic process], in Intestines, Epithelial Cells, Cell Line (PMID 32041402)
- N-(N-(3,5-difluorophenacetyl)alanyl)phenylglycine tert-butyl ester affects cholesterol metabolic process, in Liver, Cell Line (PMID 36988346)
- [N-(N-(3,5-difluorophenacetyl)alanyl)phenylglycine tert-butyl ester affects cholesterol metabolic process] which results in decreased abundance of Cholesterol, in Liver, Cell Line (PMID 36988346)
- N-(N-(3,5-difluorophenacetyl)alanyl)phenylglycine tert-butyl ester inhibits the reaction [[Diethylhexyl Phthalate affects cholesterol metabolic process] which results in increased abundance of Cholesterol], in Liver, Cell Line (PMID 36988346)
- N-(N-(3,5-difluorophenacetyl)alanyl)phenylglycine tert-butyl ester inhibits the reaction [tetrabromobisphenol A results in increased microvillus assembly], in Intestines, Epithelial Cells, Cell Line (PMID 32041402)
- N-(N-(3,5-difluorophenacetyl)alanyl)phenylglycine tert-butyl ester inhibits the reaction [[Polyribonucleotides results in decreased expression of MIR141 mRNA] inhibits the reaction [Palmitic Acid results in increased negative regulation of mitochondrial membrane potential]], in Myocytes, Cardiac, Cell Line (PMID 34897970)
- N-(N-(3,5-difluorophenacetyl)alanyl)phenylglycine tert-butyl ester results in increased negative regulation of Notch signaling pathway, in Myocytes, Cardiac, Cell Line (PMID 34897970)
- N-(N-(3,5-difluorophenacetyl)alanyl)phenylglycine tert-butyl ester inhibits the reaction [[Polyribonucleotides results in decreased expression of MIR141 mRNA] inhibits the reaction [Palmitic Acid results in increased positive regulation of intrinsic apoptotic signaling pathway]], in Myocytes, Cardiac, Cell Line (PMID 34897970)
- N-(N-(3,5-difluorophenacetyl)alanyl)phenylglycine tert-butyl ester affects triglyceride metabolic process, in Liver, Cell Line (PMID 36988346)
- [N-(N-(3,5-difluorophenacetyl)alanyl)phenylglycine tert-butyl ester affects triglyceride metabolic process] which results in decreased abundance of Triglycerides, in Liver, Cell Line (PMID 36988346)
- N-(N-(3,5-difluorophenacetyl)alanyl)phenylglycine tert-butyl ester inhibits the reaction [[Diethylhexyl Phthalate affects triglyceride metabolic process] which results in increased abundance of Triglycerides], in Liver, Cell Line (PMID 36988346)
